transplatin
Homo sapiens, Comparative Toxicogenomics Database, MeSH C034697

Transplatin results in decreased expression of mRNA:
- ALDH1A1, APOC3, HSPA5, LTF, PDIA4, SPP1 (PMID 11099651)

Transplatin results in increased expression of mRNA:
- CDKN1A, FAS, PCNA, SAA1 (PMID 11099651)

Transplatin results in increased expression of protein:
- FOS, JUN (PMID 19383537)

Transplatin results in decreased activity of protein:
- BRCA1 (PMID 20878461)
